Fumarate hydratase, mitochondrial (FUM1, UniProt P08417)

Organism: Saccharomyces cerevisiae S288C
EC: 4.2.1.2
Copies in the complex: 4

Reactions catalysed:
L-Malic acid <=> Fumaric acid + Water